MNXR168756: reaction in the MetaNetX namespace

Reaction: 2 malonyl-CoA + 2-methylhexadecanoyl-CoA + 2 H(+) = 2 CO2 + 6-(hexadecan-2-yl)-4-hydroxy-pyran-2-one + 3 CoA
Mass and charge balanced.
Compounds:
- malonyl-CoA (MNXM1106093; chebi:57384), C24H33N7O19P3S, charge -5, SMILES CC(C)(COP(=O)([O-])OP(=O)([O-])OC[C@H]1O[C@@H](N2C=NC3=C2N=CN=C3N)[C@H](O)[C@@H]1OP(=O)([O-])[O-])[C@@H](O)C(=O)NCCC(=O)NCCSC(=O)CC(=O)[O-]
- 2-methylhexadecanoyl-CoA (MNXM145728; chebi:84182), C38H64N7O17P3S, charge -4, SMILES CCCCCCCCCCCCCCC(C)C(=O)SCCNC(=O)CCNC(=O)[C@H](O)C(C)(C)COP(=O)([O-])OP(=O)([O-])OC[C@H]1O[C@@H](N2C=NC3=C2N=CN=C3N)[C@H](O)[C@@H]1OP(=O)([O-])[O-]
- H(+) (MNXM1; mnx:PROTON), H, charge 1, SMILES [H+]
- CO2 (MNXM13; chebi:16526), CO2, charge 0, SMILES O=C=O
- 6-(hexadecan-2-yl)-4-hydroxy-pyran-2-one (MNXM146989; chebi:85482), C21H36O3, charge 0, SMILES CCCCCCCCCCCCCCC(C)C1=CC(O)=CC(=O)O1
- CoA (MNXM727276; chebi:57287), C21H32N7O16P3S, charge -4, SMILES CC(C)(COP(=O)([O-])OP(=O)([O-])OC[C@H]1O[C@@H](N2C=NC3=C2N=CN=C3N)[C@H](O)[C@@H]1OP(=O)([O-])[O-])[C@@H](O)C(=O)NCCC(=O)NCCS

The same reaction in each source database:
- Rhea 45876: 2-methylhexadecanoyl-CoA + 2 malonyl-CoA + 2 H(+) = 6-(hexadecan-2-yl)-4-hydroxy-pyran-2-one + 2 CO2 + 3 CoA
